EC 1.4.1.2: glutamate dehydrogenase (BRENDA) (part 3 of 13)

Substrates and products (continued):
- L-glutamate + H2O + NAD+ -> 2-oxoglutarate + NH3 + NADH + H+; Geobacillus stearothermophilus, Kluyveromyces marxianus, Saccharomyces cerevisiae, Neurospora crassa, Pisum sativum, Micrococcus aerogenes, Peptoniphilus asaccharolyticus, Starkeya novella, Blastocladiella emersonii, Clostridium sp., Globisporangium debaryanum, Apodachlya sp., Achlya sp. (in: Oomycetes), Clostridium sp. SB4, Lupinus luteus, Crithidia fasciculata, Chlorella sorokiniana, [Clostridium] symbiosum, Dictyostelium discoideum, Vigna unguiculata, Mytilus edulis, Bacillus cereus, Arenicola marina, Acanthamoeba culbertsoni, Vitis vinifera, Agave americana, Phycomyces blakesleeanus, Clostridium botulinum, Clostridium botulinum 113B, Aspergillus nidulans, Lemna minor, Medicago sativa, Cyberlindnera jadinii, Zea mays, Pinus sylvestris, Bacteroides fragilis, Psychrobacter sp., Sporosarcina ureae, Pyrococcus sp., Streptomyces fradiae, Pyrobaculum islandicum, Thermus thermophilus, Thermus thermophilus HB8 / ATCC 27634 / DSM 579, Triticum aestivum, Nicotiana tabacum, Bos taurus, Aspergillus niger, Aspergillus niger NCIM 565, Homo sapiens, Chlorocebus sabaeus, Pan troglodytes, Gorilla gorilla, Pongo pygmaeus, Symphalangus syndactylus, Saccharolobus solfataricus, Saccharolobus solfataricus MT-4 / DSM 5833, Janthinobacterium lividum, Arabidopsis thaliana, Virgilia divaricata [Schmidt 1982, Nisbet 1980, Smith 1975, Stone 1980, Higa 1979, Meredith 1978, Garland 1977, Stone 1979, Syed 1991, Pamula 1991, Strickland 1991, Johnson 1972, Veronese 1974, Fawole 1977, Ruano 1985, Verma 1976, Grover 1973, Batrel 1984, Singh 1983, Loulakakis 1990, Ramirez 1977, Van Laere 1988, Hammer 1988, Stevens 1989, Scheid 1980]
- L-glutamate + H2O + NAD+ -> 2-oxoglutarate + NH3 + NADH + H+; further papers [Nagel 1980, Hemmings 1980, Hornby 1984, Yamaya 1984, Schlee 1994, Abrahams 2001, Camardella 2002a, Jahns 1994, Jongsareejit 1998, Pamula 1996, Nguyen 1997, Kujo 1998, Jahns 1993, Aghajanian 2003, Ruiz 2003, Wang 2007a, Purnell 2007a, Li 2007, Hamza 2007, Carrigan 2007, Choudhury 2007, Yang 2007, Lehmann 2008, Rosso 2008, Cho 2000]
- L-glutamate + H2O + NAD+ -> 2-oxoglutarate + NH3 + NADH + H+; further papers [Kawakami 2014, Grzechowiak 2020, Magadlela 2019]
- L-glutamate + H2O + NAD+ -> 2-oxoglutarate + NH3 + NADH + H+ (RocG is exclusively devoted to L-glutamate degradation rather than to its synthesis); Bacillus subtilis [Commichau 2007]
- L-glutamate + H2O + NAD+ -> 2-oxoglutarate + NH3 + NADH + H+ (glutamate oxidation is favoured); Doryteuthis pealeii [Storey 1978]
- L-glutamate + H2O + NAD+ -> 2-oxoglutarate + NH3 + NADH + H+ (proposed mechanism involves hydrogen binding of each of the two carboxylic groups to tyrosyl residues. Histidine interacts with one of the N-hydrogens of the L-glutamate amino group); Halobacterium salinarum [Perez-Pomares 1999]
- L-glutamate + H2O + NAD+ -> 2-oxoglutarate + NH3 + NADH + H+ (strict substrate specificity); Synechocystis sp. [Chavez 1991]
- L-glutamate + H2O + NAD+ <=> 2-oxoglutarate + NH3 + NADH; [Clostridium] symbiosum [Sharkey 2009]
- L-glutamate + H2O + NAD+ <=> 2-oxoglutarate + NH3 + NADH + H+; Cucurbita pepo, Clostridioides difficile, [Clostridium] symbiosum, Alicyclobacillus acidocaldarius, Agaricus bisporus, Laccaria bicolor, Thermus thermophilus, Thermus thermophilus HB8 / ATCC 27634 / DSM 579, Streptomyces clavuligerus, Amphibacillus xylanus, Peptoniphilus asaccharolyticus, Triticum aestivum, Pyrobaculum islandicum, Haloferax mediterranei, Haloferax mediterranei R-4 / ATCC 33500, Nicotiana tabacum, Arabidopsis thaliana, Nicotiana plumbaginifolia, Brassica napus, Janthinobacterium lividum, Benjaminiella poitrasii, Pyrobaculum calidifontis, Pyrobaculum calidifontis JCM 11548 [El-Shora 2001, Anderson 1993, Pasquo 1996, Consalvi 1994, Kersten 1999, Garnier 1997, Ruiz 1998, Minambres 2000, Jahns 1996, Carrigan 2005, Kwinta 2006, Goda 2005, Diaz 2006, Masclaux-Daubresse 2006, Forde 2007, Watanabe 2007, Kawakami 2010, Joshi 2013, Wakamatsu 2013b, Grzechowiak 2020]
- L-glutamate + H2O + NAD+ <=> 2-oxoglutarate + NH3 + NADH + H+ (reaction cycle, overview); Mycolicibacterium smegmatis [Harper 2010]
- L-glutamate + H2O + NAD+ <=> 2-oxoglutarate + NH3 + NADH + H+ (the amination reaction is preferred); [Clostridium] symbiosum [BRENDA reference 726044]
- L-glutamate + H2O + NADP+ -> 2-oxoglutarate + NH3 + NADPH; Benjaminiella poitrasii [Joshi 2009]
- L-glutamate + H2O + NADP+ -> 2-oxoglutarate + NH3 + NADPH + H+ (weak reaction); Peptoniphilus asaccharolyticus [Carrigan 2007]
- L-glutamate + H2O + NADP+ <=> 2-oxoglutarate + NH3 + NADPH; Peptoniphilus asaccharolyticus [Carrigan 2005]
- L-glutamate + NAD+ + H2O -> 2-oxoglutarate + NADH + NH3; Halobacterium salinarum, Escherichia coli, Bos taurus, Tetrahymena [Hayden 2002, Li 2009]
- L-glutamate + NAD+ + H2O <=> 2-oxoglutarate + NADH + NH3; [Clostridium] symbiosum [Paradisi 2005a]
- L-glutamate + NAD+ + H2O <=> 2-oxoglutarate + NADH + NH3 (progressive decrease in NAD-GDH deaminating activity from flowering to maturity); Triticum aestivum [Kichey 2005]
- L-glutamate + NAD+ + H2O => 2-oxoglutarate + NADH + NH3; Clostridioides difficile, Clostridioides difficile JIR8094 [Girinathan 2014]
- L-glutamate + NADP+ + H2O <=> 2-oxoglutarate + NADPH + NH3; [Clostridium] symbiosum [Sharkey 2009]
- L-isoleucine + H2O + NAD+ <=> 2-oxo-3-methylvalerate + NH3 + NADH + H+ (3.0% of the activity with L-glutamate); Pyrobaculum calidifontis [Wakamatsu 2013b]
- L-leucine + H2O + NAD+ <=> 2-oxo-iso-valerate + NH3 + NADH + H+ (1.6% of the activity with L-glutamate); Pyrobaculum calidifontis [Wakamatsu 2013b]
- L-norvaline + H2O + NAD+ -> 2-oxopentanoate + NH3 + NADH (at 40% the rate); Vigna unguiculata [Fawole 1977]
- L-norvaline + H2O + NAD+ -> 2-oxopentanoate + NH3 + NADH (deamination at 5% the rate of L-glutamate deamination); Lupinus luteus [Stone 1979]
- L-norvaline + H2O + NAD+ <=> 2-oxopentanoate + NH3 + NADH + H+; Pyrobaculum islandicum [Ohshima 2012]
- L-norvaline + H2O + NAD+ <=> 2-oxopentanoate + NH3 + NADH + H+ (35% of the activity with L-glutamate); Pyrobaculum calidifontis, Pyrobaculum calidifontis JCM 11548 [Wakamatsu 2013b]
- L-serine + H2O + NAD+ -> 3-hydroxy-2-oxopropanoate + NH3 + NADH (deamination at 29% the rate of L-glutamate deamination); Vigna unguiculata [Fawole 1977]
- L-valine + H2O + NAD+ <=> 2-oxovalerate + NH3 + NADH + H+ (31% of the activity with L-glutamate); Pyrobaculum calidifontis [Wakamatsu 2013b]
- oxaloacetate + NADPH + NH3 -> L-aspartate + NADP+ + H2O (faint specificity); Bacillus subtilis, Bacillus subtilis 168 [Khan 2005b]
- oxaloacetate + NADPH + NH3 -> L-aspartate + NADP+ + H2O (very low specificity of wild-type); Bacillus subtilis [Khan 2005a]
- p-hydroxyphenylpyruvate + NADPH + NH3 -> L-tyrosine + NADP+ + H2O (very low specificity of wild-type); Bacillus subtilis [Khan 2005a]
- pyruvate + NADPH + NH3 -> L-alanine + NADP+ + H2O (faint specificity); Bacillus subtilis, Bacillus subtilis 168 [Khan 2005b]
- pyruvate + NADPH + NH3 -> L-alanine + NADP+ + H2O (very low specificity of wild-type); Bacillus subtilis [Khan 2005a]

Cofactors:
- AtGDH1 in the presence of NADP+ instead of NAD+ shows no activity. Dynamics of the coafctor binding domain II, cofactor binding mode, overview; Arabidopsis thaliana [Grzechowiak 2020]
- NADP+ and NADPH are poor cofactors. The presence of an acidic residue at the P7 position, adjacent to the 2'-OH group, typically discriminates against NADP+. PaGDH contains a P7 glutamate and has high specificity for NAD(H), with a kcat/Km for NAD+ that is approximately 1000fold greater than that for NADP+; Peptoniphilus asaccharolyticus [Oliveira 2010]
- cofactor recognition and differentiation method, three-dimensional cofactor binding structure, modelling, detailed overview; Peptoniphilus asaccharolyticus [Oliveira 2012]
- no activity with NADPH; Haloferax mediterranei [Diaz 2006]
- no activity with NADPH and NADP+; Synechocystis sp. [Chavez 1991]
- no cofactor: NADP+; Pyrobaculum calidifontis [Wakamatsu 2013b]
- no detectable activity with NADP+; Arabidopsis thaliana [Grzechowiak 2020]
- when NAD+ is replaced by NADP+, the GDH activity in the wild-type occurs only some specific homohexamer and heterohexamers with very low level; Arabidopsis thaliana [Fontaine 2013]
- acetyl-NAD+; Arenicola marina [Batrel 1984]
- NAD(P)+; Brassica oleracea [Baclayon 2006]
- NAD+; Geobacillus stearothermophilus, Kluyveromyces marxianus, Saccharomyces cerevisiae, Neurospora crassa, Pisum sativum, Micrococcus aerogenes, Peptoniphilus asaccharolyticus, Starkeya novella, Blastocladiella emersonii, Clostridium sp., Globisporangium debaryanum, Apodachlya sp., Achlya sp. (in: Oomycetes), Synechocystis sp., Lupinus luteus, Crithidia fasciculata, Chlorella sorokiniana, [Clostridium] symbiosum, Dictyostelium discoideum, Vigna unguiculata, Mytilus edulis, Bacillus cereus, Arenicola marina, Doryteuthis pealeii, Symbiodinium microadriaticum, Acanthamoeba culbertsoni, Vitis vinifera, Agave americana, Phycomyces blakesleeanus, Clostridium botulinum, Aspergillus nidulans, Lemna minor, Medicago sativa, Cyberlindnera jadinii, Zea mays, Cucurbita pepo, Pinus sylvestris, Clostridioides difficile, Bacteroides fragilis, Alicyclobacillus acidocaldarius, Psychrobacter sp., Sporosarcina ureae, Agaricus bisporus, Pyrococcus sp., Laccaria bicolor, Thermus thermophilus, Streptomyces clavuligerus, Streptomyces fradiae, Amphibacillus xylanus, Pyrobaculum islandicum, Halobacterium salinarum, Triticum aestivum, Haloferax mediterranei, Entodinium caudatum, Nicotiana tabacum, Bos taurus, Aspergillus niger, Arabidopsis thaliana, Nicotiana plumbaginifolia, Homo sapiens, Bacillus subtilis, Brassica napus, Chlorocebus sabaeus, Pan troglodytes, Gorilla gorilla, Pongo pygmaeus, Symphalangus syndactylus, Janthinobacterium lividum, Pyrobaculum calidifontis, Solanum lycopersicum, Benjaminiella poitrasii, Myriophyllum spicatum, Potamogeton lucens, Yarrowia lipolytica [Schmidt 1982, Nisbet 1980, Smith 1975, Chavez 1991, Stone 1980, Higa 1979, Meredith 1978, Garland 1977, Stone 1979, Syed 1991, Pamula 1991, Strickland 1991, Johnson 1972, Veronese 1974, Fawole 1977, Ruano 1985, Verma 1976, Grover 1973, Batrel 1984, Storey 1978, Dudler 1988, Singh 1983, Loulakakis 1990, Ramirez 1977, Van Laere 1988]
- NAD+; further papers [Hammer 1988, Stevens 1989, Scheid 1980, Nagel 1980, Hemmings 1980, Hornby 1984, Yamaya 1984, El-Shora 2001, Schlee 1994, Anderson 1993, Pasquo 1996, Abrahams 2001, Consalvi 1994, Camardella 2002a, Jahns 1994, Kersten 1999, Jongsareejit 1998, Garnier 1997, Ruiz 1998, Pamula 1996, Minambres 2000, Nguyen 1997, Jahns 1996, Kujo 1998, Camardella 2002b]
- NAD+; further papers [Hayden 2002, Aghajanian 2003, Bhuiya 2005, Kwinta 2006, Paradisi 2005a, Diaz 2006, Newbold 2005, Wang 2007a, Masclaux-Daubresse 2006, Li 2007, Hamza 2007, Choudhury 2007, Forde 2007, Yang 2007, Lehmann 2008, Commichau 2007, Watanabe 2007, Rosso 2008, Bolivar 2009, Oliveira 2010, Kawakami 2010, Griffin 2010, Engel 2011, Ohshima 2012, Munawar 2012]
- NAD+; further papers [Wakamatsu 2013a, Sharkey 2012, Ferraro 2012, Oliveira 2012, Tang 2011, BRENDA reference 726044, Watanabe 2011, Fontaine 2013, Wakamatsu 2013b, Pathan 2019, Grzechowiak 2020, Mara 2018, Xian 2020, Trotter 2020]
- NAD+ (dependent); Janthinobacterium lividum, Nicotiana tabacum, Solanum lycopersicum [Kawakami 2007, Purnell 2007b]
- NAD+ (enzyme is specific towards NAD(H)); Benjaminiella poitrasii [Joshi 2013]
- NAD+ (highly specific for. The ratio for turnover number to Km-value is 405 times greater than for NADP+); Peptoniphilus asaccharolyticus [Carrigan 2005]
- NAD+ (no activity with NADP+); Bacillus cereus [Jahns 1993]
- NAD+ (one NAD+ binds molecule per AtGDH1 subunit, Kd value 0.072 mM); Arabidopsis thaliana [Grzechowiak 2020]

References:
[Schmidt 1982] Schmidt, C.N.G.; Jervis, L. Partial purification and characterization of glutamate synthase from a thermophilic bacillus (1982), J. Gen. Microbiol., 128, 1713-1718.
[Nisbet 1980] Nisbet, B.A.; Slaughter, J.C. Glutamate dehydrogenase and glutamate synthase from the yeast Kluyveromyces fragilis: Variability in occurrence and properties (1980), FEMS Microbiol. Lett., 7, 319-321.
[Smith 1975] Smith, E.L.; Austen, B.M.; Blumenthal, K.M.; Nyc, J.F. Glutamate dehydrogenase (1975), The Enzymes, 3rd Ed. (Boyer, P. D. , ed. ), 11, 293-367.
[Chavez 1991] Chavez, S.; Candau, P. An NAD-specific glutamate dehydrogenase from cyanobacteria. Identification and properties (1991), FEBS Lett., 285, 35-38.
[Stone 1980] Stone, S.R.; Copeland, L.; Heyde, E. Glutamate dehydrogenase of lupin nodules: kinetics of the deamination reaction (1980), Arch. Biochem. Biophys., 199, 550-559.
[Higa 1979] Higa, A.I.; de Cazzulo, B.M.F.; Cazzulo, J.J. Some properties of the NAD-specific glutamate dehydrogenase from Crithidia fasciculata (1979), J. Gen. Microbiol., 113, 429-432.
[Meredith 1978] Meredith, M.J.; Gronostajski, R.M.; Schmidt, R.R. Physical and kinetic properties of the nicotinamide adenine dinucleotide-specific glutamate dehydrogenase purified from Chlorella sorokiniana (1978), Plant Physiol., 61, 967-974.
[Garland 1977] Garland, W.J.; Dennis, D.T. Steady-state kinetics of glutamate dehydrogenase from Pisum sativum L. mitochondria (1977), Arch. Biochem. Biophys., 182, 614-625.
[Stone 1979] Stone, S.R.; Copeland, L.; Kennedy, I.R. Glutamate dehydroenase of lupin nodules: Purification and properties (1979), Phytochemistry, 18, 1273-1278.
[Syed 1991] Syed, S.E.H.; Engel, P.C.; Parker, D.M. Functional studies of a glutamate dehydrogenase with known three-dimensional structure: steady-state kinetics of the forward and reverse reactions catalysed by the NAD(+)-dependent glutamate dehydrogenase of Clostridium symbiosum (1991), Biochim. Biophys. Acta, 1115, 123-130.
[Pamula 1991] Pamula, F.; Wheldrake, J.F. The NAD-dependent glutamate dehydrogenase from Dictyostelium discoideum: purification and properties (1991), Arch. Biochem. Biophys., 291, 225-230.
[Strickland 1991] Strickland, W.N.; Jacobson, J.W.; Strickland, M. The amino acid composition and some properties of the NAD+-specific glutamate dehydrogenase from Neurospora crassa (1991), Biochim. Biophys. Acta, 251, 21-30.
[Johnson 1972] Johnson, W.M.; Westlake, D.W.S. Purification and characterization of glutamic acid dehydrogenase and alpha-ketoglutaric acid reductase from Peptococcus aerogenes (1972), Can. J. Microbiol., 18, 881-892.
[Veronese 1974] Veronese, F.M.; Nyc, J.F.; Degani, Y.; Brown, D.M.; Smith, E.L. Nicotinamide adenine dinucleotide-specific glutamate dehydrogenase of Neurospora. I. Purification and molecular properties (1974), J. Biol. Chem., 249, 7922-7928.
[Fawole 1977] Fawole, M.O.; Boulter, D. Purification and properties of glutamate dehydrogenase from Vigna unguiculata (L.) Walp. (1977), Planta, 134, 97-102.
[Ruano 1985] Ruano, A.R.; Riano, J.L.A.; Amil, M.R.; Santos, M.J.H. Some enzymatic properties of NAD+-dependent glutamate dehydrogenase of mussel hepatopancreas (Mytilus edulis L.) requirement of ADP (1985), Comp. Biochem. Physiol. B, 82, 197-202.
[Verma 1976] Verma, N.S.; Sharma, D.; Gollakota, K.G. Purification & properties of isozymes of glutamate dehydrogenase form Bacillus cereus T (1976), Indian J. Biochem. Biophys., 13, 344-346.
[Grover 1973] Grover, A.K.; Kapoor, M. Studies on the regulation, subunit structure, and some properties of NAD-specific glutamate dehydrogenase of Neurospora (1973), J. Exp. Bot., 24, 847-861.
[Batrel 1984] Batrel, Y.; Le Gal, Y. Nitrogen metabolism in Arenicola marina. Characterization of a NAD dependent glutamate dehydrogenase (1984), Comp. Biochem. Physiol. B, 78, 119-124.
[Storey 1978] Storey, K.B.; Fields, J.H.A.; Hochachka, P.W. Purification and properties of glutamate dehydrogenase from the mantle muscle of the squid, Loligo pealeii. Role of the enzyme in energy production from amino acids (1978), J. Exp. Zool., 205, 111-118.
[Dudler 1988] Dudler, N.; Miller, D.J. Characterization of two glutamate dehydrogenases from the symbiotic microalga Symbiodinium microadriaticum isolated from the coral Acropora formosa (1988), Mar. Biol., 97, 427-430.
[Singh 1983] Singh, U.S.; Rao, V.K.M. Characterization of L-glutamate dehydrogenase activity of axenically grown Acanthamoeba culbertsoni (1983), Indian J. Biochem. Biophys., 20, 146-148.
[Loulakakis 1990] Loulakakis, C.A.; Roubelakis-Angelakis, K.A. Intracellular localization and properties of NADH-glutamate dehydrogenase from Vitis vinifera L.: Purification and characterization of the major leaf isoenzyme (1990), J. Exp. Bot., 41, 1223-1230.
[Ramirez 1977] Ramirez, H.; Delgado, M.J.; Garcia-Peregrin, E. Some properties of glutamate dehydrogenase from Agave americana L. leaves (1977), Z. Pflanzenphysiol., 84, 109-119.
[Van Laere 1988] Van Laere, A.J. Purification and properties of NAD-dependent glutamate dehydrogenase from Phycomyces spores (1988), J. Gen. Microbiol., 134, 1597-1601.
[Hammer 1988] Hammer, B.A.; Johnson, E.A. Purification, properties, and metabolic roles of NAD+-glutamate dehydrogenase in Clostridium botulinum 113B (1988), Arch. Microbiol., 150, 460-464.
[Stevens 1989] Stevens, L.; Duncan, D.; Robertson, P. Purification and characterisation of NAD-glutamate dehydrogenase from Aspergillus nidulans (1989), FEMS Microbiol. Lett., 57, 173-178.
[Scheid 1980] Scheid, H.W.; Ehmke, A.; Hartmann, T. Plant NAD-dependent glutamate dehydrogenase. Purification, molecular properties and metal ion activation of the enzymes from Lemna minor and Pisum sativum (1980), Z. Naturforsch. C, 35, 213-221.
[Nagel 1980] Nagel, M.; Hartmann, T. Glutamate dehydrogenase from Medicago sativa L., purification and comparative kinetic studies of the organ-specific multiple forms (1980), Z. Naturforsch. C, 35, 406-415.
[Hemmings 1980] Hemmings, B.A. Purification and properties of the phospho and dephospho forms of yeast NAD-dependent glutamate dehydrogenase (1980), J. Biol. Chem., 255, 7925-7932.
[Hornby 1984] Hornby, D.P.; Engel, P.C. Characterization of Peptostreptococcus asaccharolyticus glutamate dehydrogenase purified by dye-ligand chromatography (1984), J. Gen. Microbiol., 130, 2385-2394.
[Yamaya 1984] Yamaya, T.; Oaks, A.; Matsumoto, H. Characteristics of glutamate dehydrogenase in mitochondria prepared from corn shoots (1984), Plant Physiol., 76, 1009-1013.
[El-Shora 2001] El-Shora, H.M.; Abo-Kassem, E.M. Kinetic characterization of glutamate dehydrogenase of marrow cotyledons (2001), Plant Sci., 161, 1047-1053.
[Schlee 1994] Schlee, D.; Thoeringer, C.; Tintemann, H. Purification and properties of glutamate dehydrogenase in Scots pine (Pinus sylvestris) needles (1994), Physiol. Plant., 92, 467-472.
[Anderson 1993] Anderson, B.M.; Anderson, C.D.; Van Tassell, R.L.; Lyerly, D.M.; Wilkins, T.D. Purification and characterization of Clostridium difficile glutamate dehydrogenase (1993), Arch. Biochem. Biophys., 300, 483-488.
[Pasquo 1996] Pasquo, A.; Britton, K.L.; Stillman, T.J.; Rice, D.W.; Coelfen, H.; Harding, S.E.; Scandurra, R.; Engel, P.C. Construction of a dimeric form of glutamate dehydrogenase from Clostridium symbiosum by site-directed mutagenesis (1996), Biochim. Biophys. Acta, 1297, 149-158.
[Abrahams 2001] Abrahams, G.L.; Iles, K.D.; Abratt, V.R. The Bacteroides fragilis NAD-specific glutamate dehydrogenase enzyme is cell surface-associated and regulated by peptides at the protein level (2001), Anaerobe, 7, 135-142.
[Consalvi 1994] Consalvi, V.; Chiaraluce, R.; Millevoi, S.; Pasquo, A.; Politi, L.; De Rosa, M.; Scandurra, R. NAD-dependent glutamate dehydrogenase from the thermophilic eubacterium Bacillus acidocaldarius (1994), Comp. Biochem. Physiol. B, 109, 691-699.
[Camardella 2002a] Camardella, L.; Di Fraia, R.; Antignani, A.; Ciardiello, M.A.; di Prisco, G.; Coleman, J.K.; Buchon, L.; Guespin, J.; Russell, N.J. The Antarctic Psychrobacter sp. TAD1 has two cold-active glutamate dehydrogenases with different cofactor specificities. Characterisation of the NAD+-dependent enzyme (2002), Comp. Biochem. Physiol. A, 131, 559-567.
[Jahns 1994] Jahns, T.; Kaltwasser, H. Purification and properties of a heat-stable and cold-labile NAD-specific glutamate dehydrogenase from Sporosarcina ureae (1994), Arch. Microbiol., 161, 531-534.
[Kersten 1999] Kersten, M.A.S.H.; Muller, Y.; Baars, J.J.P.; Op den Camp, H.J.M.; Van der Drift, C.; Van Griensven, L.J.L.D.; Visser, J.; Schaap, P.J. NAD+-dependent glutamate dehydrogenase of the edible mushroom Agaricus bisporus: biochemical and molecular characterization (1999), Mol. Gen. Genet., 261, 452-462.
[Jongsareejit 1998] Jongsareejit, B.; Fujiwara, S.; Takagi, M.; Imanaka, T. Comparison of two glutamate producing enzymes from the hyperthermophilic archaeon Pyrococcus sp. KOD1 (1998), FEMS Microbiol. Lett., 158, 243-248.
[Garnier 1997] Garnier, A.; Berredjem, A.; Botton, B. Purification and characterization of the NAD-dependent glutamate dehydrogenase in the ectomycorrhizal fungus Laccaria bicolor (Maire) Orton (1997), Fungal Genet. Biol., 22, 168-176.
[Ruiz 1998] Ruiz, J.L.; Ferrer, J.; Camacho, M.; Bonete, M.J. NAD-specific glutamate dehydrogenase from Thermus thermophilus HB8: purification and enzymic properties (1998), FEMS Microbiol. Lett., 159, 15-20.
[Pamula 1996] Pamula, F.; Wheldrake, J.F. Kinetic properties and the mechanism of activation of NAD-dependent glutamate dehydrogenase from Dictyostelium discoideum (1996), Biochem. Mol. Biol. Int., 38, 729-738.
[Minambres 2000] Minambres, B.; Olivera, E.R.; Jensen, R.A.; Luengo, J.M. A new class of glutamate dehydrogenases (GDH) (2000), J. Biol. Chem., 275, 39529-39542.
[Nguyen 1997] Nguyen, K.T.; Nguyen, L.T.; Kopecky, J.; Behal, V. Properties of NAD-dependent glutamate dehydrogenase from the tylosin producer Streptomyces fradiae (1997), Can. J. Microbiol., 43, 1005-1010.
[Jahns 1996] Jahns, T. Unusually stable NAD-specific glutamate dehydrogenase from the alkaliphile Amphibacillus xylanus (1996), Antonie van Leeuwenhoek, 70, 89-95.
[Kujo 1998] Kujo, C.; Ohshima, T. Enzymological characteristics of the hyperthermostable NAD-dependent glutamate dehydrogenase from the archaeon Pyrobaculum islandicum and effects of denaturants and organic solvents (1998), Appl. Environ. Microbiol., 64, 2152-2157.
[Jahns 1993] Jahns, T.; Kaltwasser, H. Properties of the cold-labile NAD+-specific glutamate dehydrogenase from Bacillus cereus DSM 31 (1993), J. Gen. Microbiol., 139, 775-780.
[Camardella 2002b] Camardella, L.; di Fraia, R.; Antignani, A.; Ciardiello, M.A.; di Prisco, G.; Coleman, J.K.; Buchon, L.; Guespin, J.; Russell, N.J. The antarctic Psychrobacter sp. TAD1 has two cold-active glutamate dehydrogenases with different cofactor specificities. Characterisation of the NAD+-dependent enzyme (2002), Comp. Biochem. Physiol. A, 131A, 559-567.
[Hayden 2002] Hayden, B.M.; Bonete, M.J.; Brown, P.E.; Moir, A.J.; Engel, P.C. Glutamate dehydrogenase of Halobacterium salinarum: evidence that the gene sequence currently assigned to the NADP+-dependent enzyme is in fact that of the NAD+-dependent glutamate dehydrogenase (2002), FEMS Microbiol. Lett., 211, 37-41.
[Carrigan 2005] Carrigan, J.B.; Coughlan, S.; Engel, P.C. Properties of the thermostable glutamate dehydrogenase of the mesophilic anaerobe Peptostreptoccus asaccharolyticus purified by a novel method after over-expression in an Escherichia coli host (2005), FEMS Microbiol. Lett., 244, 53-59.
[Aghajanian 2003] Aghajanian, S.; Hovsepyan, M.; Geoghegan, K.F.; Chrunyk, B.A.; Engel, P.C. A thermally sensitive loop in clostridial glutamate dehydrogenase detected by limited proteolysis (2003), J. Biol. Chem., 278, 1067-1074.
[Bhuiya 2005] Bhuiya, M.W.; Sakuraba, H.; Ohshima, T.; Imagawa, T.; Katunuma, N.; Tsuge, H. The first crystal structure of hyperthermostable NAD-dependent glutamate dehydrogenase from Pyrobaculum islandicum (2005), J. Mol. Biol., 345, 325-337.
[Ruiz 2003] Ruiz, J.L.; Ferrer, J.; Pire, C.; Llorca, F.I.; Bonete, M.J. Denaturation studies by fluorescence and quenching of thermophilic protein NAD+-glutamate dehydrogenase from Thermus thermophilus HB8 (2003), J. Protein Chem., 22, 295-301.
[Kichey 2005] Kichey, T.; Le Gouis, J.; Sangwan, B.; Hirel, B.; Dubois, F. Changes in the cellular and subcellular localization of glutamine synthetase and glutamate dehydrogenase during flag leaf senescence in wheat (Triticum aestivum L.) (2005), Plant Cell Physiol., 46, 964-974.
[Kwinta 2006] Kwinta, J.; Kozlik, D. Glutamine synthetase and glutamate dehydrogenase in cadmium-stressed triticale seedlings (2006), Acta Physiol. Plant., 28, 339-347.
[Goda 2005] Goda, S.; Kojima, M.; Nishikawa, Y.; Kujo, C.; Kawakami, R.; Kuramitsu, S.; Sakuraba, H.; Hiragi, Y.; Ohshima, T. Intersubunit interaction induced by subunit rearrangement is essential for the catalytic activity of the hyperthermophilic glutamate dehydrogenase from Pyrobaculum islandicum (2005), Biochemistry, 44, 15304-15313.
[Paradisi 2005a] Paradisi, F.; Dean, J.L.; Geoghegan, K.F.; Engel, P.C. Spontaneous chemical reversion of an active site mutation: deamidation of an asparagine residue replacing the catalytic aspartic acid of glutamate dehydrogenase (2005), Biochemistry, 44, 3636-3643.
[Khan 2005a] Khan, I.H.; Kim, H.; Ashida, H.; Ishikawa, T.; Shibata, H.; Sawa, Y. Altering the substrate specificity of glutamate dehydrogenase from Bacillus subtilis by site-directed mutagenesis (2005), Biosci. Biotechnol. Biochem., 69, 1802-1805.
[Khan 2005b] Khan, M.I.; Ito, K.; Kim, H.; Ashida, H.; Ishikawa, T.; Shibata, H.; Sawa, Y. Molecular properties and enhancement of thermostability by random mutagenesis of glutamate dehydrogenase from Bacillus subtilis (2005), Biosci. Biotechnol. Biochem., 69, 1861-1870.
[Baclayon 2006] Baclayon, D.P.; Matsui, T.; Suzuki, H.; Kosugi, Y. Cloning, sequencing and expression analysis of a cDNA encoding glutamate dehydrogenase gene in broccoli during postharvest senescence (2006), Biotechnology, 5, 118-124.
[Diaz 2006] Diaz, S.; Perez-Pomares, F.; Pire, C.; Ferrer, J.; Bonete, M.J. Gene cloning, heterologous overexpression and optimized refolding of the NAD-glutamate dehydrogenase from Haloferax mediterranei (2006), Extremophiles, 10, 105-115.
[Newbold 2005] Newbold, C.J.; McEwan, N.R.; Calza, R.E.; Chareyron, E.N.; Duval, S.M.; Eschenlauer, S.C.; McIntosh, F.M.; Nelson, N.; Travis, A.J.; Wallace, R.J. An NAD(+)-dependent glutamate dehydrogenase cloned from the ruminal ciliate protozoan, Entodinium caudatum (2005), FEMS Microbiol. Lett., 247, 113-121.
[Wang 2007a] Wang, Z.Q.; Yuan, Y.Z.; Ou, J.Q.; Lin, Q.H.; Zhang, C.F. Glutamine synthetase and glutamate dehydrogenase contribute differentially to proline accumulation in leaves of wheat (Triticum aestivum) seedlings exposed to different salinity (2007), J. Plant Physiol., 164, 695-701.
[Masclaux-Daubresse 2006] Masclaux-Daubresse, C.; Reisdorf-Cren, M.; Pageau, K.; Lelandais, M.; Grandjean, O.; Kronenberger, J.; Valadier, M.H.; Feraud, M.; Jouglet, T.; Suzuki, A. Glutamine synthetase-glutamate synthase pathway and glutamate dehydrogenase play distinct roles in the sink-source nitrogen cycle in tobacco (2006), Plant Physiol., 140, 444-456.
[Purnell 2007a] Purnell, M.P.; Botella, J.R. Tobacco isoenzyme 1 of NAD(H)-dependent glutamate dehydrogenase catabolizes glutamate in vivo (2007), Plant Physiol., 143, 530-539.
[Li 2007] Li, M.; Allen, A.; Smith, T.J. High throughput screening reveals several new classes of glutamate dehydrogenase inhibitors (2007), Biochemistry, 46, 15089-15102.
[Hamza 2007] Hamza, M.A.; Martin, S.R.; Engel, P.C. The contribution of tryptophan residues to conformational changes in clostridial glutamate dehydrogenase - W64 and W449 as mediators of the cooperative response to glutamate (2007), FEBS J., 274, 4126-4134.
[Carrigan 2007] Carrigan, J.B.; Engel, P.C. Probing the determinants of coenzyme specificity in Peptostreptococcus asaccharolyticus glutamate dehydrogenase by site-directed mutagenesis (2007), FEBS J., 274, 5167-5174.
[Choudhury 2007] Choudhury, R.; Punekar, N.S. Competitive inhibition of glutamate dehydrogenase reaction (2007), FEBS Lett., 581, 2733-2736.
[Forde 2007] Forde, B.G.; Lea, P.J. Glutamate in plants: metabolism, regulation, and signalling (2007), J. Exp. Bot., 58, 2339-2358.
[Yang 2007] Yang, X.; Zhang, Q.; Li, L.; Shen, R. Structural features of aluminium(III) complexes with bioligands in glutamate dehydrogenase reaction system - a review (2007), J. Inorg. Biochem., 101, 1242-1250.
[Lehmann 2008] Lehmann, T.; Ratajczak, L. The pivotal role of glutamate dehydrogenase (GDH) in the mobilization of N and C from storage material to asparagine in germinating seeds of yellow lupine (2008), J. Plant Physiol., 165, 149-158.
[Commichau 2007] Commichau, F.M.; Herzberg, C.; Tripal, P.; Valerius, O.; Stuelke, J. A regulatory protein-protein interaction governs glutamate biosynthesis in Bacillus subtilis: the glutamate dehydrogenase RocG moonlights in controlling the transcription factor GltC (2007), Mol. Microbiol., 65, 642-654.
[Watanabe 2007] Watanabe, M.; Itho, Y.; Jo, Y.; Yasuda, K.; Kamachi, K.; Watanabe, Y. Redox and translational regulation of glutamate dehydrogenase ? subunits in Brassica napus under wounding stress (2007), Plant Sci., 172, 1182-1192.
[Rosso 2008] Rosso, L.; Marques, A.C.; Reichert, A.S.; Kaessmann, H. Mitochondrial targeting adaptation of the hominoid-specific glutamate dehydrogenase driven by positive Darwinian selection (2008), PLoS Genet., 4, e1000150.
[Kawakami 2007] Kawakami, R.; Sakuraba, H.; Ohshima, T. Gene cloning and characterization of the very large NAD-dependent L-glutamate dehydrogenase from the psychrophile Janthinobacterium lividum, isolated from cold soil (2007), J. Bacteriol., 189, 5626-5633.
[Purnell 2007b] Purnell, M.P.; Skopelitis, D.S.; Roubelakis-Angelakis, K.A.; Botella, J.R. Modulation of higher-plant NAD(H)-dependent glutamate dehydrogenase activity in transgenic tobacco via alteration of beta subunit levels (2007), Planta, 225, 1325.
[Joshi 2009] Joshi, C.V.; Ghormade, V.; Kunde, P.; Kulkarni, P.; Mamgain, H.; Bhat, S.; Paknikar, K.M.; Deshpande, M.V. Flocculation of dimorphic yeast Benjaminiella poitrasii is altered by modulation of NAD-glutamate dehydrogenase (2009), Biores. Technol., 101, 1393-1395.
[Bolivar 2009] Bolivar, J.; Mateo, C.; Rocha-Martin, J.; Cava, F.; Berenguer, J.; Fernandez-Lafuente, R.; Guisan, J. The adsorption of multimeric enzymes on very lowly activated supports involves more enzyme subunits: Stabilization of a glutamate dehydrogenase from Thermus thermophilus by immobilization on heterofunctional supports (2009), Enzyme Microb. Technol., 44, 139-144.
[Li 2009] Li, M.; Smith, C.J.; Walker, M.T.; Smith, T.J. Novel inhibitors complexed with glutamate dehydrogenase: allosteric regulation by control of protein dynamics (2009), J. Biol. Chem., 284, 22988-23000.
[Sharkey 2009] Sharkey, M.A.; Engel, P.C. Modular coenzyme specificity: a domain-swopped chimera of glutamate dehydrogenase (2009), Proteins, 77, 268-278.
[Oliveira 2010] Oliveira, T.F.; Carrigan, J.B.; Hamza, M.A.; Sharkey, M.A.; Engel, P.C.; Khan, A.R. Crystallization and preliminary structural analyses of glutamate dehydrogenase from Peptoniphilus asaccharolyticus (2010), Acta Crystallogr. Sect. F, 66, 523-526.
[Kawakami 2010] Kawakami, R.; Oyama, M.; Sakuraba, H.; Ohshima, T. The unique kinetic behavior of the very large NAD-dependent glutamate dehydrogenase from Janthinobacterium lividum (2010), Biosci. Biotechnol. Biochem., 74, 884-887.
[Harper 2010] Harper, C.J.; Hayward, D.; Kidd, M.; Wiid, I.; van Helden, P. Glutamate dehydrogenase and glutamine synthetase are regulated in response to nitrogen availability in Myocbacterium smegmatis (2010), BMC Microbiol., 10, 138.
[Griffin 2010] Griffin, J.; Engel, P.C. The -SH protection method for determining accurate K(d) values for enzyme-coenzyme complexes of NAD-dependent glutamate dehydrogenase and engineered mutants: evidence for nonproductive NADPH complexes (2010), Enzyme Res., 2010, 951472.
[Engel 2011] Engel, P.C. Making biochemistry count: life among the amino acid dehydrogenases (2011), Biochem. Soc. Trans., 39, 425-429.
[Ohshima 2012] Ohshima, T. Structural characteristics of active and inactive glutamate dehydrogenases from the hyperthermophile Pyrobaculum islandicum (2012), Biosci. Biotechnol. Biochem., 76, 1601-1610.
[Munawar 2012] Munawar, N.; Engel, P.C. Overexpression in a non-native halophilic host and biotechnological potential of NAD+-dependent glutamate dehydrogenase from Halobacterium salinarum strain NRC-36014 (2012), Extremophiles, 16, 463-476.
[Wakamatsu 2013a] Wakamatsu, T.; Higashi, C.; Ohmori, T.; Doi, K.; Ohshima, T. Biochemical characterization of two glutamate dehydrogenases with different cofactor specificities from a hyperthermophilic archaeon Pyrobaculum calidifontis (2013), Extremophiles, 17, 379-389.
[Sharkey 2012] Sharkey, M.A.; Gori, A.; Capone, M.; Engel, P.C. Reversal of the extreme coenzyme selectivity of Clostridium symbiosum glutamate dehydrogenase (2012), FEBS J., 279, 3003-3009.
[Cho 2000] Cho, S.-W.; Ahn, J.-Y.; Jae Hoon Bahn; Seong Gyu Jeon; Park, J.; Kil Soo Lee; Soo Young Choi Production and characterization of monoclonal antibodies to dehydrogenase from thermophile Sulfolobus solfataricus (2000), J. Microbiol. Biotechnol., 10, 587-594.
[Ferraro 2012] Ferraro, G.; Bortolotti, S.; Mortera, P.; Schlereth, A.; Stitt, M.; Carrari, F.; Kamenetzky, L.; Valle, E.M. Novel glutamate dehydrogenase genes show increased transcript and protein abundances in mature tomato fruits (2012), J. Plant Physiol., 169, 899-907.
[Oliveira 2012] Oliveira, T.; Panjikar, S.; Carrigan, J.B.; Hamza, M.; Sharkey, M.A.; Engel, P.C.; Khan, A.R. Crystal structure of NAD+-dependent Peptoniphilus asaccharolyticus glutamate dehydrogenase reveals determinants of cofactor specificity (2012), J. Struct. Biol., 177, 543-552.
[Tang 2011] Tang, Y.; Sieg, A.; Trotter, P.J. 13C-metabolic enrichment of glutamate in glutamate dehydrogenase mutants of Saccharomyces cerevisiae (2011), Microbiol. Res., 166, 521-530.
[BRENDA reference 726044] BRENDA reference 726044 
[Watanabe 2011] Watanabe, M.; Yumi, O.; Itoh, Y.; Yasuda, K.; Kamachi, K.; Ratcliffe, R.G. Deamination role of inducible glutamate dehydrogenase isoenzyme 7 in Brassica napus leaf protoplasts (2011), Phytochemistry, 72, 587-593.
[Fontaine 2013] Fontaine, J.X.; Terce-Laforgue, T.; Bouton, S.; Pageau, K.; Lea, P.J.; Dubois, F.; Hirel, B. Further insights into the isoenzyme composition and activity of glutamate dehydrogenase in Arabidopsis thaliana (2013), Plant Signal. Behav., 8, e23329.
[Perez-Pomares 1999] Perez-Pomares, F.; Ferrer, J.; Camacho, M.; Pire, C.; LLorca, F.; Bonete, M.J. Amino acid residues involved in the catalytic mechanism of NAD-dependent glutamate dehydrogenase from Halobacterium salinarum (1999), Biochim. Biophys. Acta, 1426, 513-525.
[Girinathan 2014] Girinathan, B.P.; Braun, S.E.; Govind, R. Clostridium difficile glutamate dehydrogenase is a secreted enzyme that confers resistance to H2O2 (2014), Microbiology, 160, 47-55.
[Joshi 2013] Joshi, C.; Pathan, E.; Punekar, N.; Tupe, S.; Kapadnis, B.; Deshpande, M. A biochemical correlate of dimorphism in a zygomycete Benjaminiella poitrasii Characterization of purified NAD-dependent glutamate dehydrogenase, a target for antifungal agents (2013), Antonie van Leeuwenhoek, 104, 25-36 .
[Kawakami 2014] Kawakami, R.; Sakuraba, H.; Ohshima, T. Identification of catalytic residues of a very large NAD-glutamate dehydrogenase from Janthinobacterium lividum by site-directed mutagenesis (2014), Biosci. Biotechnol. Biochem., 78, 2045-2050 .
[Wakamatsu 2013b] Wakamatsu, T.; Higashi, C.; Ohmori, T.; Doi, K.; Ohshima, T. Biochemical characterization of two glutamate dehydrogenases with different cofactor specificities from a hyperthermophilic archaeon Pyrobaculum calidifontis (2013), Extremophiles, 17, 379-389 .
[Pathan 2019] Pathan, E.K.; Ghormade, V.; Panwar, S.L.; Prasad, R.; Deshpande, M.V. Molecular studies of NAD- and NADP-glutamate dehydrogenases decipher the conundrum of yeast-hypha dimorphism in zygomycete Benjaminiella poitrasii (2019), FEMS Yeast Res., 19, foz074 .
[Grzechowiak 2020] Grzechowiak, M.; Sliwiak, J.; Jaskolski, M.; Ruszkowski, M. Structural studies of glutamate dehydrogenase (isoform 1) from Arabidopsis thaliana, an important enzyme at the branch-point between carbon and nitrogen metabolism (2020), Front. Plant Sci., 11, 754 .
[Magadlela 2019] Magadlela, A.; Morcillo, R.; Kleinert, A.; Venter, M.; Steenkamp, E.; Valentine, A. Glutamate dehydrogenase is essential in the acclimation of Virgilia divaricata, a legume indigenous to the nutrient-poor Mediterranean-type ecosystems of the Cape Fynbos (2019), J. Plant Physiol., 243, 153053 .
[Mara 2018] Mara, P.; Fragiadakis, G.S.; Gkountromichos, F.; Alexandraki, D. The pleiotropic effects of the glutamate dehydrogenase (GDH) pathway in Saccharomyces cerevisiae (2018), Microb. Cell Fact., 17, 170 .
[Xian 2020] Xian, L.; Zhang, Y.; Cao, Y.; Wan, T.; Gong, Y.; Dai, C.; Ochieng, W.A.; Nasimiyu, A.T.; Li, W.; Liu, F. Glutamate dehydrogenase plays an important role in ammonium detoxification by submerged macrophytes (2020), Sci. Total Environ., 722, 137859 .
[Trotter 2020] Trotter, P.J.; Juco, K.; Le, H.T.; Nelson, K.; Tamayo, L.I.; Nicaud, J.M.; Park, Y.K. Glutamate dehydrogenases in the oleaginous yeast Yarrowia lipolytica (2020), Yeast, 37, 103-115 .